Complex: Cytochrome c oxidase (liver), mitochondrial
Organism: Bos taurus
Source: CORUM 5.0

Subunits:
COX4I1
COX5A
COX5B
COX6A1
COX6B1
COX6C
COX7A2
COX7B
COX7C
COX8A
MT-CO1
MT-CO2
MT-CO3